Reaction: CO2 + acetone + ATP + 2 H2O = 3 H(+) + AMP + acetoacetate + 2 phosphate
Mass and charge balanced.

The same reaction in each source database:
- ModelSEED: 2 H2O + ATP + CO2 + Acetone = 2 Phosphate + AMP + 4 H+ + Acetoacetate

Names: acetone:carbon-dioxide ligase (AMP-forming); R05735; acetone carboxylase
EC numbers: 6.4.1.6 (acetone carboxylase)
Source identifiers: ModelSEED rxn04000
MetaNetX MNXR191275
